MED1-PPARA complex
Homo sapiens, CORUM

Synonyms: TRAP220-PPARA complex
Functions: nucleus; cellular response to hormone stimulus
Drugs: Using GST-pulldown experiments, it was shown that the synthetic PPARA agonist pirinixic acid (WY14643) increases formation of the MED1-PPARA complex (PMID: 10891484).
Cell line: in vitro
Purification: gst pull down
Reference: PMID 10891484

Subunits (2):
- PPARA (peroxisome proliferator activated receptor alpha): Peroxisome proliferator-activated receptor alpha
- MED1 (mediator complex subunit 1): Mediator of RNA polymerase II transcription subunit 1
